Equation: 5alpha-androstane-3beta,17beta-diol + NADP(+) = 17beta-hydroxy-5alpha-androstan-3-one + NADPH + H(+)
Left side:
- 5alpha-androstane-3beta,17beta-diol [5α-androstane-3β,17β-diol]: CHEBI:18329; formula C19H32O2, charge 0; SMILES C[C@]12CC[C@H](O)C[C@@H]1CC[C@@H]1[C@@H]2CC[C@]2(C)[C@@H](O)CC[C@@H]12
- NADP(+) [NADP(3−)]: CHEBI:58349; formula C21H25N7O17P3, charge -3; SMILES NC(=O)c1ccc[n+]([C@@H]2O[C@H](COP(=O)([O-])OP(=O)([O-])OC[C@H]3O[C@@H](n4cnc5c(N)ncnc54)[C@H](OP(=O)([O-])[O-])[C@@H]3O)[C@@H](O)[C@H]2O)c1
Right side:
- 17beta-hydroxy-5alpha-androstan-3-one [17β-hydroxy-5α-androstan-3-one]: CHEBI:16330; formula C19H30O2, charge 0; SMILES C[C@]12CCC(=O)C[C@@H]1CC[C@@H]1[C@@H]2CC[C@]2(C)[C@@H](O)CC[C@@H]12
- NADPH [NADPH(4−)]: CHEBI:57783; formula C21H26N7O17P3, charge -4; SMILES NC(=O)C1=CN([C@@H]2O[C@H](COP(=O)([O-])OP(=O)([O-])OC[C@H]3O[C@@H](n4cnc5c(N)ncnc54)[C@H](OP(=O)([O-])[O-])[C@@H]3O)[C@@H](O)[C@H]2O)C=CC1
- H(+) [hydron]: CHEBI:15378; formula H, charge 1; SMILES [H+]
Reaction SMILES (left to right): [H][C@@]12CC[C@]3([H])[C@]([H])(CC[C@]4(C)[C@@H](O)CC[C@@]34[H])[C@@]1(C)CC[C@H](O)C2.NC(=O)C1=CC=C[N+]([C@@H]2O[C@H](COP(=O)([O-])OP(=O)([O-])OC[C@H]3O[C@@H](N4C=NC5=C4N=CN=C5N)[C@H](OP(=O)([O-])[O-])[C@@H]3O)[C@@H](O)[C@H]2O)=C1>>[H][C@@]12CC[C@]3([H])[C@]([H])(CC[C@]4(C)[C@@H](O)CC[C@@]34[H])[C@@]1(C)CCC(=O)C2.NC(=O)C1=CN([C@@H]2O[C@H](COP(=O)([O-])OP(=O)([O-])OC[C@H]3O[C@@H](N4C=NC5=C4N=CN=C5N)[C@H](OP(=O)([O-])[O-])[C@@H]3O)[C@@H](O)[C@H]2O)C=CC1.[H+]
Status: approved, chemically balanced.
Specific form of: a 3beta-hydroxysteroid + NADP(+) = a 3-oxosteroid + NADPH + H(+) (RHEA:34787)

Enzymes curated in Swiss-Prot (23 proteins, 9 organisms):
- Homo sapiens (Human): HSD3B1 (P14060; experimental; PMID:1401999); AKR1C4 (P17516; physiological direction right-to-left; experimental; PMID:14672942); AKR1C3 (P42330; physiological direction right-to-left; experimental; PMID:14672942); HSD17B7 (P56937; physiological direction right-to-left; experimental; PMID:12574203, PMID:12732193, PMID:19772289); AKR1C1 (Q04828; physiological direction right-to-left; experimental; PMID:14672942, PMID:19218247)
- Mesocricetus auratus (Golden hamster): HSD3B3 (O35296; experimental; PMID:8547173); HSD3B1 (Q60555; by similarity)
- Mus musculus (Mouse): Hsd17b7 (O88736; physiological direction right-to-left; experimental; PMID:12732193); Hsd3b1 (P24815; by similarity); Hsd3b5 (Q61694; experimental; PMID:7491113); Hsd3b4 (Q61767; experimental; PMID:8145763)
- Rattus norvegicus (Rat): Hsd3b1 (P22071; experimental; PMID:1537836); Hsd3b5 (P27364; experimental; PMID:1537836); Hsd17b7 (Q62904; physiological direction right-to-left; by similarity)
- Bos taurus (Bovine): AKR1C3 (P05980; physiological direction right-to-left; by similarity); AKR1C4 (P52898; physiological direction right-to-left; by similarity)
- Macaca fascicularis (Crab-eating macaque) (Cynomolgus monkey): AKR1C4 (Q95JH5; physiological direction right-to-left; by similarity); AKR1C1 (Q95JH7; physiological direction right-to-left; by similarity)
- Macaca fuscata fuscata (Japanese macaque): AKR1C4 (Q95JH4; physiological direction right-to-left; by similarity); AKR1C1 (Q95JH6; physiological direction right-to-left; by similarity)
- Macaca mulatta (Rhesus macaque): HSD3B1 (P27365; by similarity)
- Pongo abelii (Sumatran orangutan) (Pongo pygmaeus abelii): AKR1C3 (Q5R7C9; physiological direction right-to-left; by similarity); AKR1C1 (Q5REQ0; physiological direction right-to-left; by similarity)

Literature: PMID:12574203, PMID:31887335, PMID:14672942, PMID:19218247

Enzyme classification: EC 1.1.1.210, 3beta-(or 20alpha)-hydroxysteroid dehydrogenase
Gene Ontology function: GO:0047024 5-alpha-androstane-3-beta,17-beta-diol dehydrogenase (NADP+) activity
Cross-references: MetaCyc RXN-24894; KEGG R04344
Rhea entry RHEA:16297.
